Relations of Homo sapiens PFDN1 in Comparative Toxicogenomics Database, through Pathway Commons
Pathway Commons computed the links between genes from records about chemicals. Many just mean that two genes share a chemical or a treatment in the cited papers.

PFDN1 has its expression controlled by FGF2 [PMID 37664457].
PFDN1 is affected by CGP 52608 [PMID 28238834]; acrolein [PMID 32699268]; aflatoxin B1 [PMID 27153756, 30157460]; alpha-pinene [PMID 32699268]; aristolochic acid A [PMID 33212167]; bisphenol A [PMID 37567409]; cylindrospermopsin [PMID 24921660]; diuron [PMID 21551480, 35967413]; ivermectin [PMID 32959892]; ozone [PMID 32699268]; sunitinib [PMID 31533062]; volatile organic compound [PMID 32699268].
PFDN1 is in a complex with RORA.